Organism: Arabidopsis thaliana
Source: AraCyc PMN 17

Steps:
1. a CDP-diacylglycerol + L-serine => CMP + a 3-O-sn-phosphatidyl-L-serine + H+ (EC 2.7.8.8)
   enzyme: CDP-diacylglycerol-serine O-phosphatidyltransferase, encoded by AT1G15110; evidence: PMID 23931744
2. a 3-O-sn-phosphatidyl-L-serine + H+ => an L-1-phosphatidylethanolamine + CO2 (EC 4.1.1.65)
   enzyme: phosphatidylserine decarboxylase, encoded by AT4G25970.1, AT5G57190.1, AT4G16700

Genes (4): PSS1, PSD3, PSD2, PSD1

Pathway name: phosphatidylserine and phosphatidylethanolamine biosynthesis I

Identifier: PWY-5669
Pathway class: Phosphatidylethanolamine Biosynthesis; Phosphatidylserine Biosynthesis
Part of: superpathway of phospholipid biosynthesis II (plants)
Linked pathways: a CDP-diacylglycerol -> CDP-diacylglycerol biosynthesis I; glycerone phosphate -> glycolysis I (from glucose 6-phosphate)
References: PMID 17449644

Summary:
Supporting evidence for this pathway in Arabidopsis thaliana col: This pathway is on the list of Ubiquitous Plant Pathways (UPP) that was generated for the COMET project, which includes pathways that are thought to be present in all or most land plants. All UPP pathways are automatically imported into databases regardless of Pathologic predictions. Summary from MetaCyc: Phospholipids are important membrane components. All phospholipids contain sn-glycerol-3-phosphate esterified with fatty acids at the sn-1 and sn-2 positions. The most common phospholipids are phosphatidylethanolamines (PE), phosphatidylglycerols (PG) and cardiolipin. In addition to providing the membrane matrix, phospholipids are involved in synthesizing several types of surface molecules. The phosphoethanolamine head groups of phosphatidylethanolamine are transferred and attached to the lipopolysaccharide (LPS) core sugars and to periplasmic membrane-derived oligosaccharides (MDO) [PMID 2404013]. At least three different pathways contribute to the biosynthesis of an L-1-phosphatidylethanolamine in plants: The decarboxylation pathway (phosphatidylserine and phosphatidylethanolamine biosynthesis I), the O-phosphoethanolamine transfer pathway (phosphatidylethanolamine biosynthesis II), and the base (head group) exchange pathway (phosphatidylethanolamine biosynthesis III). The phosphoethanolamine transfer pathway is believed to be the major pathway in plants.
